# Difenoxin
KEGG compound C07871

[Properties]
- Formula: C28H28N2O2
- Exact mass: 424.2151
- Mol weight: 424.53

[Comment]
- Same as: D03809

[Cross-references]
- CAS: 28782-42-5
- PubChem: 10073
- ChEBI: 4534
- NIKKAJI: J21.376D
